Text mining of the figure suggests these Homo sapiens genes: IFNAR1, IFNAR2, TYK2, STAT2, JAK1, STAT1, STAT3, STAT4, STAT6, RAC1, RAF1

Caption: Schematic that illustrates the hypothesis of how the interferon tau (IFN-τ) acts on positive HPV 16 tumor cells. IFNτ binds to the receptor of the type I interferon family (rIFNs) and activates the JAK-STAT pathway in the tumoral cells which stimulates STAT1, STAT2 and resuts in the activation of the caconical pathway. However, other proteins that are involved in cell signaling corresponding to a non-canonical pathway are also detected. MAPK, MEK1, MEK2, Raf1, STAT3, STA4, STAT5 and STAT6 were observed, indicating the activation of other no-classical pathway HPV 16 tumor cells. These events may result in the induction of the expression of genes responding to type I interferon and to interferon-activated sites associated with the effects of antiviral, immunoregulatory, antiproliferative and apoptosis effects in tumor cells. IFNAR, Interferon-α/β receptor; STAT, Signal transducers and activators of transcription1, ISRE, Interferon-sensitive response element; GAS, Interferon-activated site; STAT1, Signal transducers and activators of transcription 1. IP10, Interferon-inducible protein 10; MX, myxovirus resistance protein; MHCI, Major histocompatibility complex; VAV, vav family proteins, MEK, Mitogen-activated proteine kinase; IRF9, Interferon regulatory factor 9; JAK, Janus kinase, TYK, Tyrosine kinase; ISGF3, Interferon stimulated gene factor.
Paper: Bovine Interferon-Tau Activates Type I interferon-Associated Janus-signal Transducer in HPV16-positive Tumor Cell. Geny Fierros-Zárate, et al. J Cancer. 2020;11(16):4754-4761. PMC7330701, F4
Pathway figure: Schematic that illustrates the hypothesis of how the interferon tau (IFN-τ) acts on positive HPV 16 tumor cells
